Relations of Homo sapiens ARHGAP17 in Comparative Toxicogenomics Database, through Pathway Commons
Pathway Commons computed the links between genes from records about chemicals. Many just mean that two genes share a chemical or a treatment in the cited papers.

ARHGAP17 has its state changed by AQP7 [PMID 11972053, 32406909]; AQP9 [PMID 11972053, 19341753, 32406909]; AS3MT [PMID 28537708, 32406909]; CTSL [PMID 23968587, 32406909]; GSTO1 [PMID 16930657, 32406909]; PNP [PMID 12928150, 19248796, 32406909]; SLCO1B1 [PMID 16479312, 32406909].
ARHGAP17 is affected by 2-methylcholine [PMID 21179406]; 2-palmitoylglycerol [PMID 37199045]; 4,4'-sulfonyldiphenol [PMID 31601247]; 4-(ethoxymethylene)-2-phenyloxazol-5-one [PMID 17374397]; CGP 52608 [PMID 28238834]; FR900359 [PMID 37730182]; Lactic Acid [PMID 30851411]; arsenite(3-) [PMID 32406909]; benzo[a]pyrene [PMID 27901495]; benzo[a]pyrene diol epoxide I [PMID 19150397]; bisphenol A [PMID 30903817]; bisphenol F [PMID 34186270]; cadmium atom [PMID 24376830]; caffeine [PMID 35688186]; cisplatin [PMID 27594783]; clothianidin [PMID 31626844]; dicrotophos [PMID 28302478]; doxorubicin [PMID 29803840]; eugenol [PMID 17374397]; ivermectin [PMID 32959892]; methyl methanesulfonate [PMID 23649840]; motexafin gadolinium [PMID 16357179]; nickel sulfate [PMID 17374397]; paracetamol [PMID 26690555]; quercetin [PMID 21632981].
ARHGAP17 is affected by ribonucleotide; sunitinib [PMID 31533062]; urethane [PMID 28818685]; zinc acetate [PMID 16357179].
ARHGAP17 is in a complex with G3BP1; RORA.